Curated chemical-gene interactions, Comparative Toxicogenomics Database
Organism: Rattus norvegicus

The compound results in increased expression of mRNA:
- Adh1c, Akip1, Aspn, Chtf8, Crem, Csrp2, Cthrc1, Dbp, Fhl1, Gadd45g, Gpnmb, Hadh, Kap, Lyz2, Msi2, Myh7, Myl1, Noct, Nppa, Nr4a3, Per2, Postn, Reg3b, S100a4, Spp1, Thbs4, Timp1 (PMID 22936366)

The compound results in decreased expression of mRNA:
- Angptl4, Aqp7, Bmal1, Eif4ebp2, Fam171a1, Igkc (PMID 22936366)

Effects on cell and tissue processes:
- the compound results in increased gluconeogenesis, in Hepatocytes (PMID 14577594)
- the compound results in increased glycogen catabolic process, in Hepatocytes (PMID 14577594)
- the compound results in increased regulation of heart rate, in Heart (PMID 2226621)
- adenosine-3',5'-cyclic phosphorothioate inhibits the reaction [the compound inhibits the reaction [Potassium Chloride results in increased vasoconstriction]], in Mesentery, Mesenteric Arteries (PMID 10409153)
- the compound inhibits the reaction [Norepinephrine results in increased vasoconstriction], in Mesentery, Mesenteric Arteries (PMID 10409153)
- the compound inhibits the reaction [Potassium Chloride results in increased vasoconstriction], in Mesentery, Mesenteric Arteries (PMID 10409153)
- the compound results in decreased vasoconstriction, in Muscle, Skeletal, Blood Vessels (PMID 3314215)
- the compound results in increased vasodilation, in Blood Vessels (PMID 2226621, 3314215)

Compound: Milrinone (MeSH D020105)
